# Inositol hexakisphosphate kinase 1 (KCS1, YDR017C, UniProt Q12494); also called InsP6 kinase 1, InsP6 kinase KCS1, PKC1 suppressor protein 1

Organism: Saccharomyces cerevisiae S288C
EC: 2.7.4.21
Location: Cytoplasm
General function: Involved in inositol trisphosphate 3-kinase activity
Specific function: Converts inositol hexakisphosphate (InsP6) to diphosphoinositol pentakisphosphate (InsP7/PP-InsP5). Involved in phosphate regulation and polyphosphate accumulation. Required for resistance to salt stress, cell wall integrity, vacuole morphogenesis, and telomere maintenance

## Reactions
phosphate + hydron + 4-Diphospho-1D-myo-inositol pentakisphosphate <=> 4,5-Bis(diphospho)-1D-myo-inositol tetrakisphosphate + water
Myo-Inositol hexakisphosphate + Adenosine triphosphate + hydron => 5-Diphosphoinositol pentakisphosphate + ADP
phosphate + hydron + 6-Diphospho-1D-myo-inositol pentakisphosphate <=> water + 5,6-Bis(diphospho)-1D-myo-inositol tetrakisphosphate
Adenosine triphosphate + hydron + phosphate + Inositol 1,3,4,5,6-pentakisphosphate => water + ADP + 5,6-Bis(diphospho)-1D-myo-inositol tetrakisphosphate
Myo-Inositol hexakisphosphate + phosphate + hydron <=> 5-Diphosphoinositol pentakisphosphate + water

## Metabolites
5-Diphosphoinositol pentakisphosphate; Adenosine triphosphate; Myo-Inositol hexakisphosphate; 4-Diphospho-1D-myo-inositol pentakisphosphate; 4,5-Bis(diphospho)-1D-myo-inositol tetrakisphosphate; 5,6-Bis(diphospho)-1D-myo-inositol tetrakisphosphate; 6-Diphospho-1D-myo-inositol pentakisphosphate; hydron; water; ADP; Inositol 1,3,4,5,6-pentakisphosphate

## Gene Ontology
Function: kinase activity; inositol or phosphatidylinositol kinase activity; inositol trisphosphate kinase activity; inositol trisphosphate 3-kinase activity; catalytic activity; transferase activity; transferase activity, transferring phosphorus-containing groups

## References
PMID 8601473, PMID 8896275, PMID 9169867, PMID 10574768, PMID 10827188, PMID 11956213, PMID 14562095, PMID 14562106, PMID 15561716, PMID 15866881, PMID 15944147, PMID 15665377, PMID 17330950, PMID 17287358, PMID 17563356, PMID 18407956